Simplified schematic of central cellular metabolic pathways (A) emphasizing key branch points and imaging targets (B)
Imaging Cancer Metabolism: Underlying Biology and Emerging Strategies. Austin R. Pantel, et al. J Nucl Med. 2018 Sep;59(9):1340-1349. PMC6126440, F1

Simplified schematic of central cellular metabolic pathways (A) emphasizing key branch points and imaging targets (B). glucosee = extracellular glucose; glucosei = intracellular glucose; G-6-P = glucose-6-phosphate; 6-P-G = 6-phosphogluconate; Ru-5-P = ribulose-5-phosphate; Ri-5-P = ribose-5-phosphate; X-5-P = xylulose 5-phosphate; S-7-P = sedoheptulose 7-phosphate; GA-3-P = glyceraldehyde 3-phosphate; F-6-P = fructose 6-phosphate; E-4-P = erythrose 4-phosphate; PPP = pentose phosphate pathway; F-1,6-BP = fructose 1,6-bisphosphate; DHAP = dihydroxyacetone phosphate; PEP = phosphoenolpyruvate; lactatei = intracellular lactate; lactatee = extracellular lactate; CO2 = carbon dioxide; α-KG = α-ketoglutarate; OAA = oxaloacetate; O2 = oxygen; ADP = adenosine diphosphate; Pi = inorganic phosphate; glutaminee = extracellular glutamine; glutaminei = intracellular glutamine. (Adapted and reprinted with permission of ().)
